L-arabinose degradation via L-ribulose in Escherichia coli (strain 55989 / EAEC)

Class: Carbohydrate degradation

Sub-pathway: D-xylulose 5-phosphate from L-arabinose (bacterial route)
Step 1 of 3: L-arabinose isomerase, gene araA (EC55989_0060), UniProt B7L4I3, EC 5.3.1.4
  beta-L-arabinopyranose = L-ribulose [RHEA:14821]
  Cofactors: Mn(2+)
  Function: Catalyzes the conversion of L-arabinose to L-ribulose.
  Evidence for the pathway: by sequence model
Step 2 of 3: Ribulokinase, gene araB (EC55989_0061), UniProt B7L4I4, EC 2.7.1.16
  D-ribulose + ATP = D-ribulose 5-phosphate + ADP + H(+) [RHEA:17601]
  L-ribulose + ATP = L-ribulose 5-phosphate + ADP + H(+) [RHEA:22072]
  Evidence for the pathway: by sequence model
